Imam2013 - Metabolic network in Rhodobacter sphaeroides (iRsp1140) (BioModels MODEL1304240000): Glycine, serine and threonine metabolism
Organism: Cereibacter sphaeroides
27 reactions and 27 genes.

reaction | equation | compartment | EC | gene rule | PMID
homoserine dehydrogenase | L-Homoserine + NADP <=> L-Aspartate4-semialdehyde + NADPH + H | cytosol | - | RSP_0403 | -
threonine synthase | O-Phospho-4-hydroxy-L-threonine + H2O => 4-Hydroxy-L-threonine + Orthophosphate | cytosol | - | RSP_1831 | -
phosphoserine phosphatase | O-Phospho-L-serine + H2O => L-Serine + Orthophosphate | cytosol | - | RSP_1350 | -
serine hydroxymethyltransferase | 5,10-Methylenetetrahydrofolate + Glycine + H2O <=> Tetrahydrofolate + L-Serine | cytosol | - | RSP_0823 | -
serine-pyruvate aminotransferase/aspartate aminotransferase | L-Serine + Glyoxylate <=> Hydroxypyruvate + Glycine | cytosol | - | RSP_0245 | -
glycine dehydrogenase | Glycine + Lipoylprotein <=> S-Aminomethyldihydrolipoylprotein + CO2 | cytosol | - | RSP_2195 | -
glycine cleavage system aminomethyltransferase T | S-Aminomethyldihydrolipoylprotein + Tetrahydrofolate + H => Dihydrolipoylprotein + 5,10-Methylenetetrahydrofolate + NH3 | cytosol | - | RSP_2193 | -
putative sarcosine oxidase | 5,10-Methylenetetrahydrofolate + 3-Methyl-2-oxobutanoicacid + H2O => Tetrahydrofolate + 2-Dehydropantoate | cytosol | - | (RSP_2689 and RSP_2688 and RSP_2690 and RSP_2686) or (RSP_2689 and RSP_2688 and RSP_2690 and RSP_0638) | -
glycine cleavage system aminomethyltransferase T | Glycine + Tetrahydrofolate + NAD => 5,10-Methylenetetrahydrofolate + NH3 + CO2 + NADH | cytosol | - | RSP_2193 | -
2-amino-3-ketobutyrate coenzyme A ligase | Acetyl-CoA + Glycine <=> CoA + L-2-Amino-3-oxobutanoicacid | cytosol | - | RSP_2376 | -
L-threonine 3-dehydrogenase | L-Threonine + NAD <=> L-2-Amino-3-oxobutanoicacid + NADH + H | cytosol | - | RSP_2377 | -
RXN0408 | L-2-Amino-3-oxobutanoicacid + H => Aminoacetone + CO2 | cytosol | - | none (spontaneous) | -
(R)-1-Aminopropan-2-ol:NAD+ oxidoreductase | (R)-1-Aminopropan-2-ol + NAD <=> Aminoacetone + NADH | cytosol | - | ? | -
L-serine ammonia-lyase | L-Serine => Pyruvate + NH3 | cytosol | - | RSP_0361 or RSP_2252 | -
serine racemase | L-Serine <=> D-Serine | cytosol | - | ? | -
phosphoserine aminotransferase | O-Phospho-L-serine + 2-Oxoglutarate <=> 3-Phosphonooxypyruvate + L-Glutamate | cytosol | - | RSP_1351 | -
phosphoserine aminotransferase | O-Phospho-4-hydroxy-L-threonine + 2-Oxoglutarate <=> 2-Oxo-3-hydroxy-4-phosphobutanoate + L-Glutamate | cytosol | - | RSP_1351 | -
D-isomer specific 2-hydroxyacid dehydrogenase, NAD binding subunit | 3-Phospho-D-glycerate + NAD <=> 3-Phosphonooxypyruvate + NADH + H | cytosol | - | RSP_3407 or RSP_3447 or RSP_1352 | -
glycine cleavage system aminomethyltransferase T | 5-Formyltetrahydrofolate + H <=> 5,10-Methenyltetrahydrofolate + H2O | cytosol | - | RSP_2193 | -
choline dehydrogenase | Choline + FAD <=> Betainealdehyde + FADH2 | cytosol | - | RSP_2184 | -
betaine aldehyde dehydrogenase | Betainealdehyde + NAD + H2O <=> Betaine + NADH + 2 H | cytosol | - | RSP_2183 | -
dimethylglycine dehydrogenase | N,N-Dimethylglycine + FAD + H2O <=> Sarcosine + Formaldehyde + FADH2 | cytosol | - | RSP_3566 | -
putative sarcosine oxidase | Sarcosine + H2O + Oxygen => Glycine + Formaldehyde + H2O2 | cytosol | - | (RSP_2689 and RSP_2688 and RSP_2690 and RSP_2686) or (RSP_2689 and RSP_2688 and RSP_2690 and RSP_0638) | -
RXN1273 | ATP + L-Homoserine <=> ADP + O-Phospho-L-homoserine + H | cytosol | - | RSP_0311 | -
threonine synthase | O-Phospho-L-homoserine + H2O => L-Threonine + Orthophosphate | cytosol | - | RSP_1831 | -
L-threonine ammonia-lyase | L-Threonine => 2-Oxobutanoate + NH3 | cytosol | - | RSP_2252 | -
L-threonine aldolase | L-Threonine => Glycine + Acetaldehyde | cytosol | - | RSP_1448 or RSP_2302 | -